Pathway: L-histidine biosynthesis
Organism: Bacillus subtilis subsp. natto

Class: Amino-acid biosynthesis

Sub-pathway: L-histidine from 5-phospho-alpha-D-ribose 1-diphosphate
Step 7 of 9: Histidinol-phosphate aminotransferase, gene hisC, UniProt Q8KZ92, EC 2.6.1.9
  L-histidinol phosphate + 2-oxoglutarate = 3-(imidazol-4-yl)-2-oxopropyl phosphate + L-glutamate [RHEA:23744]
  Cofactors: pyridoxal 5'-phosphate
  Evidence for the pathway: by sequence model
